MIR5196 (Homo sapiens): relations recorded in Comparative Toxicogenomics Database

MIR5196 is affected by paracetamol [PMID 28545106]; paraquat [PMID 25314302].